Lipoprotein biosynthesis (diacylglyceryl transfer) in Wolbachia pipientis wMel

Class: Protein modification

Member: Phosphatidylglycerol--prolipoprotein diacylglyceryl transferase, gene lgt (WD_0768), UniProt Q73H08, EC 2.5.1.145
  L-cysteinyl-[prolipoprotein] + a 1,2-diacyl-sn-glycero-3-phospho-(1'-sn-glycerol) = an S-1,2-diacyl-sn-glyceryl-L-cysteinyl-[prolipoprotein] + sn-glycerol 1-phosphate + H(+) [RHEA:56712]
  Location: Cell membrane; Multi-pass membrane protein
  Function: Catalyzes the transfer of the diacylglyceryl group from phosphatidylglycerol to the sulfhydryl group of the N-terminal cysteine of a prolipoprotein, the first step in the formation of mature lipoproteins.
  Evidence for the pathway: by sequence model
